PP1 (PP1 (Protein Phosphatase 1))
Signalling relations curated in SPIKE. Organism: Homo sapiens.
Generated from the families file

Biochem. J. (1995) 311, 17-29 

- Complex with members: PPP1R2, PPP1R9B, PPP1R8P1, PPP1CB, PPP1R7, PPP1CA, PPP1R8, PPP1CC, PPP1R3D, PPP1R3A, PPP1R1B, PPP1R1A, PPP1R3C
- Upstream: AURKA inhibits (-) PP1 by dephosphorylation, acting on PPP1R1B [Katayama 2001, PMID 11551964]
- Upstream: DAB2 inhibits (-) PP1 by indirect, acting on PPP1R2. Zebrafish [Jiang 2009, PMID 19581931]
- Downstream: PP1 activates (+) RB1 by dephosphorylation. Generated from Curie catalysis re35_c_s158 and reaction () [Calzone 2008, PMID 18319725] [Ludlow 1993, PMID 8380224] [Vidal 2000, PMID 10773440]
- Downstream: PP1 inhibits (-) AXIN1 by dephosphorylation [Luo 2007, PMID 17318175]
- Downstream: PP1 inhibits (-) CHEK2 by dephosphorylation [Carlessi 2010, PMID 20599567]
- Downstream: PP1 activates (+) TRIM28 by dephosphorylation [Li 2010, PMID 20424263]
- Downstream: PP1 inhibits (-) AURKA by dephosphorylation [Satinover 2004, PMID 15173575]
- Downstream: PP1 inhibits (-) Akt by dephosphorylation, acting on AKT3 [Fan 2008, PMID 18948619]
- Downstream: PP1 inhibits (-) AKT1 by dephosphorylation [Fan 2008, PMID 18948619]